Aethusin
KEGG compound C08395
Also called: 2,8,10-Tridecatriene-4,6-diyne

Properties
* Formula: C13H14
* Exact mass: 170.1096
* Mol weight: 170.2503

Cross-references
* CAS: 463-34-3
* PubChem: 10591
* ChEBI: 2501
* KNApSAcK: C00001272
* NIKKAJI: J2.368.101C
